# oxamate carbamoyltransferase
EC 2.1.3.5
Class: Transferases > Transferring one-carbon groups > Carboxy- and carbamoyltransferases
Systematic name: carbamoyl-phosphate:oxamate carbamoyltransferase
Also called: oxamic transcarbamylase

[Reaction]
- carbamoyl phosphate + oxamate = phosphate + N-carbamoyl-2-oxoglycine

[Reactions in KEGG]
- Carbamoyl phosphate + Oxamate <=> Orthophosphate + Oxalureate (R02937)

[Substrates]
- carbamoyl phosphate; oxamate

[Products]
- phosphate; N-carbamoyl-2-oxoglycine

[Pathways]
- Purine metabolism (map00230)
- Metabolic pathways (map01100)
- Microbial metabolism in diverse environments (map01120)

[Orthologs]
- oxamate carbamoyltransferase subunit AllG (allG, K28794): E. coli ylbE
- oxamate carbamoyltransferase (hpxY, K22601)
- oxamate carbamoyltransferase subunit AllH (allH, K28795): E. coli ylbF
- oxamate carbamoyltransferase subunit AllF (allF, fdrA, K02381): E. coli fdrA

[History]
- EC 2.1.3.5 created 1976

[References]
- BOJANOWSKI R et al. OXAMIC TRANSCARBAMYLASE OF STREPTOCOCCUS ALLANTOICUS. J Bacteriol 87:75-80 (1964) PMID:14102876
